Reaction: Thymine [side 1] = Thymine [side 2]
Mass and charge balanced. Transport between compartments.
Compounds:
- Thymine (MNXM1369303; seedM:cpd00151), C5H6N2O2, charge 0, SMILES CC1C=NC(=O)NC1=O

The same reaction in each source database:
- ModelSEED: Thymine [inside] = Thymine [outside]

Names: thymine transport via diffusion (extracellular to periplasm); THYMtex; Thymine secretion; thymine transport via diffusion; THYMt7

Source identifiers: ModelSEED rxn09309, ModelSEED rxn30527
MetaNetX MNXR195596
